MetR regulon
Mannheimia succiniciproducens MBEL55E, RegPrecise 3

Biological process: Methionine biosynthesis
Effector: Homocysteine
Regulator family: LysR
Regulator locus tag: MS0763
Regulog: MetR - Pasteurellales
Regulator type: Transcription factor
Regulation mode: repressor (activator)
Size: 5 genes in 5 operons
Method: comparative genomics reconstruction; positions are relative to the first gene's start codon

Regulated operons:
Operon metF
  Site: ATTAATTAAATTCAT at -124 (score 5.3)
  metF (MS0787): 5,10-methylenetetrahydrofolate reductase (EC 1.5.1.20)
Operon metE2
  Sites: ATGAATCCGTTTCAT at -104 (score 4.8); ATAAAATTTATTCAT at -30 (score 5.1)
  metE2 (MS0941): Methionine synthase II, vitamin-B12 independent (EC 2.1.1.14)
Operon metR
  Site: ATGAATTATTCTAAT at -13 (score 4.5)
  metR (MS0763): Homocysteine-responsive transcriptional regulator of methionine metabolism, LysR family
Operon glyA
  Site: CTTAATTAATTTCAT at -103 (score 4.5)
  glyA (MS1295): Serine hydroxymethyltransferase (EC 2.1.2.1)
Operon HI0736
  Site: ATAAAAATAATTCAT at -110 (score 5.1)
  HI0736 (MS2382): hypothetical sodium-dependent transporter
